Ortholog: Zyg-11 protein
KEGG ortholog K10350
Symbol: ZYG11

Functional classification
  KEGG Orthology (KO) > Brite Hierarchies > Protein families: genetic information processing > Ubiquitin system
  Ubiquitin system > Ubiquitin ligases (E3) > Multi subunit type E3 > Cul2 complex > Target recognizing subunit

Genes in model organisms
  Homo sapiens (human): ZER1, ZYG11A, ZYG11B
  Mus musculus (house mouse): Zer1, Zyg11a, Zyg11b
  Drosophila melanogaster (fruit fly): CG12084
  Caenorhabditis elegans (nematode): zyg-11, zer-1
  Rattus norvegicus (rat): Zer1, Zyg11a, Zyg11b
  Danio rerio (zebrafish): zer1, zyg11, zyg11l

References
  Vasudevan S et al. The Caenorhabditis elegans cell-cycle regulator ZYG-11 defines a conserved family of CUL-2 complex components. EMBO Rep 8:279-86 (2007) doi:10.1038/sj.embor.7400895
